NADH to cytochrome bd oxidase electron transfer II

Organism: Escherichia coli K-12 MG1655
Source: EcoCyc 27.1

Identifier: PWY0-1568
Pathway class: Aerobic Respiration; Electron Transfer
Evidence: experimental
References: PMID 6387427, 9230919, 30361388, 8491720, 9063459, 2172211

Summary:
In the respiratory chain formed by NADH dehydrogenase II (NDH-II) and cytochrome bd oxidase the transfer of electrons from NADH to oxygen is coupled to the generation of a proton-motive force across the cytoplasmic membrane. NDH-II does not contribute to the generation of proton potential [PMID 3122832, 2679883]; cytochrome bd oxidase translocates 1 H+/e- by means of an oriented redox loop [PMID 1850294].

During glucose limited aerobic growth E. coli directs electron flux through both NADH dehydrogenase I (NDH-I) and NDH-II [PMID 8491720]. Electron transport from NADH to oxygen is not affected in a strain lacking NDH-I but is significantly reduced in a strain lacking NDH-II; similarly nitrate respiration with NADH was only slightly affected in a strain lacking NDH-I but significantly reduced in a strain lacking NDH-II. This suggests that NDH-II is used preferentially in aerobic and nitrate respiration [PMID 9063459].

Cytochrome bd oxidase is expressed under oxygen-limiting conditions [PMID 2172211, 8576043] unlike cytochrome bo oxidase which is expressed when oxygen levels are high [PMID 6365921]. E. coli K-12 also contains a second bd-type cytochrome (cytochrome bd-II ubiquinol:oxygen oxidoreductase) encoded by the appBC genes. The physiological role of cytochrome bd-II is uncertain although it is able to generate PMF via a mechanism similar to cytochrome bd-I [PMID 21987791].

Steps:
1. an ubiquinone + H+ [in] + NADH [in] => an ubiquinol + NAD+ [in] (EC 1.6.5.9; RXN0-5330; location: inner membrane (sensu Gram-negative Bacteria))
   enzyme: NADH:ubiquinone oxidoreductase, encoded by ndh (b1109); cofactors: FAD, Cu+, Mg2+; Km NADH 34 µM; evidence: experimental, PMID 6784762, 7020757, 793616, 7009604, 6362717, 3122832, 2679883, 10664466, 7025892. Note: Enzyme activity in vitro was generally measured with ubiquinone-1 as the electron acceptor. The physiological electron acceptor is expected to be ubiquinone-8.  The apparent Km for ubiquinone-1 is <5 µM. The enzyme has no detectable activity with NADPH as substrate [PMID 6784762].
2. oxygen [in] + 4 H+ [in] + 2 ubiquinol => 2 H2O [in] + 2 ubiquinone + 4 H+ [out] (EC 7.1.1.7; RXN0-5266; location: inner membrane (sensu Gram-negative Bacteria))
   enzyme: cytochrome bd-I ubiquinol oxidase, encoded by cydH (b4602) + cydX (b4515) + cydB (b0734) + cydA (b0733); cofactors: heme d, heme b; activated by a cardiolipin, a phospholipid; inhibited by microcin J25, nitric oxide (competitive), carbon monoxide (competitive), hydroxylamine, aurachin D, piericidin A, azide, a gramicidin, hydroxyquinoline N oxide, potassium cyanide, aurachin C; Km oxygen 0.38 µM; evidence: experimental, PMID 6321507, 2414286
   enzyme: cytochrome bd-II terminal oxidase, encoded by appX (b4592) + appB (b0979) + appC (b0978); cofactors: heme d, heme b; inhibited by carbon monoxide (competitive), aurachin D; evidence: experimental, PMID 21987791, 8626304

Genes (8): ndh, cydH, cydX, cydB, cydA, appX, appB, appC
